GM1b (cpd21591) in ModelSEED biochemistry

KEGG G00125

Formed in:
- CMP-N-acetylneuraminate + CPD-19631 <=> CMP + GM1b (rxn39555)
Consumed in:
- CMP-N-acetylneuraminate + GM1b <=> CMP + GD1c (rxn39556)
- CMP-N-acetylneuraminate + GM1b <=> CMP + GD1a (rxn39557)